DLX1 (distal-less homeobox 1)
Signalling relations curated in SPIKE. Organism: Homo sapiens.

Interacts with: SMAD4 (IP) [PMID 16189514]